Lipoprotein biosynthesis (diacylglyceryl transfer) in Shigella boydii serotype 18 (strain CDC 3083-94 / BS512)

Class: Protein modification

Member: Phosphatidylglycerol--prolipoprotein diacylglyceryl transferase, gene lgt (SbBS512_E3034), UniProt B2TYR3, EC 2.5.1.145
  L-cysteinyl-[prolipoprotein] + a 1,2-diacyl-sn-glycero-3-phospho-(1'-sn-glycerol) = an S-1,2-diacyl-sn-glyceryl-L-cysteinyl-[prolipoprotein] + sn-glycerol 1-phosphate + H(+) [RHEA:56712]
  Location: Cell inner membrane; Multi-pass membrane protein
  Evidence for the pathway: by sequence model
